MNXR157519: Glycerol 3 phosphate acyltransferase Lactis specific

Reaction: 6 Cis Hexadec 2 enoyl acyl carrier protein + 88 Cis Octadec 2 enoyl acyl carrier protein + Cis Tetradec 2 enoyl acyl carrier protein + 26 Cyclopropanoyl octadecanoyl acyl carrier protein + 59 Hexadecanoyl acyl carrier protein + 2 Octadecanoyl acyl carrier protein + 18 Tetradecanoyl acyl carrier protein + 200 sn-glycerol 3-phosphate = 200 Acyl carrier Protein + 2 1 Acyl sn glycerol 3 phosphate lactis specific
Not balanced or not checked.
Compounds:
- Cis Hexadec 2 enoyl acyl carrier protein (MNXM1091691; biggM:2chdeacp)
- Cis Octadec 2 enoyl acyl carrier protein (MNXM1091692; biggM:2cocdacp)
- Cis Tetradec 2 enoyl acyl carrier protein (MNXM1091693; biggM:2ctdeacp)
- Cyclopropanoyl octadecanoyl acyl carrier protein (MNXM1092730; biggM:cpocdacp)
- Hexadecanoyl acyl carrier protein (MNXM1093139; biggM:hdeacp)
- Octadecanoyl acyl carrier protein (MNXM1093471; biggM:ocdacp)
- Tetradecanoyl acyl carrier protein (MNXM1094271; biggM:tdeacp)
- sn-glycerol 3-phosphate (MNXM66; chebi:57597), C3H7O6P, charge -2, SMILES O=P([O-])([O-])OC[C@H](O)CO
- Acyl carrier Protein (MNXM1092519; biggM:acp)
- 1 Acyl sn glycerol 3 phosphate lactis specific (MNXM1092529; biggM:agly3p_LLA)

The same reaction in each source database:
- BiGG GAT1_LLA (Glycerol 3 phosphate acyltransferase Lactis specific): Acyl carrier Protein + 0.01 1 Acyl sn glycerol 3 phosphate  lactis specific = Glycerol 3-phosphate + 0.03 Cis Hexadec 2 enoyl acyl carrier protein + 0.44 Cis Octadec 2 enoyl acyl carrier protein + 0.005 Cis Tetradec 2 enoyl acyl carrier protein + 0.13 Cyclopropanoyl octadecanoyl acyl carrier protein + 0.295 Hexadecanoyl acyl carrier protein + 0.01 Octadecanoyl acyl carrier protein + 0.09 Tetradecanoyl acyl carrier protein
